Relations of Homo sapiens HNRNPAB in Comparative Toxicogenomics Database, through Pathway Commons
This database curates links between chemicals and genes. Its gene-to-gene pairs are inferred by rule, often only because both genes are linked to the same chemical, so the cited papers may not show a direct effect.

HNRNPAB has its expression controlled by FGF2 [PMID 37664457]; INS [PMID 28628672]; NAT10 [PMID 35877022]; PIK3CA [PMID 20453058].
HNRNPAB has its state changed by OGA.
HNRNPAB is affected by 17beta-estradiol [PMID 14605097, 31614463, 32145629]; 3',5'-cyclic UMP; 3-isobutyl-1-methyl-7H-xanthine [PMID 28628672]; FR900359 [PMID 37730182]; N(alpha)-methyl-L-tryptophan [PMID 31054353]; Resveratrol [PMID 23557933]; acrolein [PMID 32699268, 32845096]; afimoxifene [PMID 21233418]; aflatoxin B1 [PMID 22100608, 27153756]; all-trans-retinoic acid [PMID 17098229]; alpha-pinene [PMID 32699268]; benzo[a]pyrene [PMID 27901495]; bis(2-chloroethyl) sulfide [PMID 25102026]; bisphenol A [PMID 28628672, 29275510, 33221593]; bisphenol F [PMID 28628672]; bleomycin A5 [PMID 21040473]; cadmium atom [PMID 35301059]; caffeine [PMID 35688186]; chloropicrin [PMID 26352163]; cobalt dichloride [PMID 19320972]; cyclosporin A [PMID 21163907]; dexamethasone [PMID 28628672]; dioxygen [PMID 26516004]; enzyme inhibitor [PMID 23301498]; estrogen [PMID 21233418].
HNRNPAB is affected by geraniol [PMID 27683099]; hydrogen peroxide [PMID 20044591]; indometacin [PMID 28628672]; ivermectin [PMID 32959892]; methotrexate [PMID 24449571]; ozone [PMID 32699268, 32845096]; paclitaxel [PMID 15000894]; paracetamol [PMID 22230336]; quartz [PMID 27917503]; ribonucleotide; silicon dioxide [PMID 27917503]; sodium arsenite [PMID 28595984, 34032870]; sodium dodecyl sulfate [PMID 21469165]; tamoxifen [PMID 17098229]; temozolomide [PMID 31758290]; trichostatin A [PMID 28542535]; valproic acid [PMID 29154799]; volatile organic compound [PMID 32699268].